Organism: Homo sapiens
Source: CORUM
Cell line: human blood serum
Purification: coimmunoprecipitation; mass spectrometry studies of complexes; pull down; western blot
Reference: PMID 34639003

Subunits (2):
- BCHE (butyrylcholinesterase): Cholinesterase
- KRT2 (keratin 2): Keratin, type II cytoskeletal 2 epidermal

Complex: BCHE-KRT2 complex
Butyrylcholinesterase (BChE), an enzyme existing mainly as a glycosylated soluble tetramer, plays an important role in the metabolism of many drugs. Binding studies revealed that BChE interacts with a number of proteins in the human serum. Pull-down studies showed that probably all detected keratin and the immune system proteins bind non-specifically, while proteins, i.e., ApoA-I, clusterin, vitronectin, and serum albumin, seem to bind more specifically to BChE protein.
Functions: cholinesterase activity
Drugs: Tacrine was withdrawn from the market in 2013 due to its hepatotoxicity (PMID: 31311169).
